Scheme of the activation of the PvACCase gene in response to biotic and abiotic stress
Hormonal and Stress Induction of the Gene Encoding Common Bean Acetyl-Coenzyme A Carboxylase. Rosa Elia Figueroa-Balderas, et al. Plant Physiol. 2006 Oct;142(2):609-619. PMC1586064, F9

Scheme of the activation of the PvACCase gene in response to biotic and abiotic stress. Pathogen- or ROS-induced PvACCase gene promoter activation can utilize either the JA (COI1)- or the ethylene (ETR1)-responsive signaling pathways. In the model, we position ROS downstream of the pathogen in agreement with the knowledge that ROS are generated during the hypersensitive response caused by an incompatible plant-pathogen interaction (). Flavonoids produced in response to pathogens act as ROS scavengers, limiting the damage caused by this stress condition. IAA-induced PvACCase gene promoter activation is mediated through the capacity of auxins to promote ethylene synthesis. Wounding induces PvACCase gene activation by a signaling pathway independent of both JA and ethylene.
